snapc3 (ZFIN:ZDB-GENE-040426-971)
Organism: Danio rerio
Type: Gene Ontology causal activity model

Annotated activities:
- snapc3 acts causally upstream of or within T cell differentiation [mutant phenotype: PMID 27880902]
- snapc3 acts causally upstream of or within mRNA processing [mutant phenotype: PMID 27880902]
- snapc3 acts causally upstream of or within RNA splicing [mutant phenotype: PMID 27880902]